Reaction: CO2 + sarcosine + NH4(+) = N-carbamoylsarcosine + 2 H(+) + H2O
Mass and charge balanced.
Compounds:
- CO2 (MNXM13; chebi:16526), CO2, charge 0, SMILES O=C=O
- sarcosine (MNXM300; chebi:57433), C3H7NO2, charge 0, SMILES C[NH2+]CC(=O)[O-]
- NH4(+) (MNXM729302; chebi:28938), H4N, charge 1, SMILES [H][N+]([H])([H])[H]
- N-carbamoylsarcosine (MNXM1760; chebi:57490), C4H7N2O3, charge -1, SMILES CN(CC(=O)[O-])C(N)=O
- H(+) (MNXM1; mnx:PROTON), H, charge 1, SMILES [H+]
- H2O (WATER; mnx:WATER), H2O, charge 0, SMILES [H]O[H]

The same reaction in each source database:
- KEGG: N-Carbamoylsarcosine + H2O <=> Sarcosine + CO2 + Ammonia
- MetaCyc: 2 H+ + N-carbamoylsarcosine + H2O => ammonium + CO2 + sarcosine
- Rhea: N-carbamoylsarcosine + H2O + 2 H(+) = sarcosine + NH4(+) + CO2
- ModelSEED: H2O + 2 H+ + N-Carbamoylsarcosine = CO2 + NH3 + Sarcosine
- ModelSEED: H2O + 2 H+ + N-Carbamoylsarcosine = CO2 + Sarcosine + NH4+

Names: N-carbamoylsarcosine amidohydrolase; N-Carbamoylsarcosine amidohydrolase; N-carbamoylsarcosine amidase; R01563; carbamoylsarcosine amidase
EC numbers: 3.5.1.59 (N-carbamoylsarcosine amidase)
Source identifiers: KEGG R01563, MetaCyc N-CARBAMOYLSARCOSINE-AMIDASE-RXN, Rhea 20057, ModelSEED rxn01140, ModelSEED rxn44048
MetaNetX MNXR107053
